RNU6ATAC16P (Homo sapiens): relations recorded in Comparative Toxicogenomics Database

RNU6ATAC16P is affected by S-(1,2-dichlorovinyl)-L-cysteine [PMID 35811015]; lipopolysaccharide [PMID 35811015].